Calcineurin activation signaling ( CD4 T cell receptor signaling (JNK cascade) )

Organism: Homo sapiens
Source: INOH (Pathway Commons 12) MI0021929

PMID: 9794241

Steps in order:

(1) Binding
Inputs: calcium ion + calmodulin (IMR_0000457)
Outputs: calcium:calmodulin
Location: cytosol
Where:
  calcium ion = calcium(II)
  calcium:calmodulin = complex of calcium ion, calmodulin (IMR_0000457)
PMID: 9794241
Follows, from another pathway: Phospholipase C gamma signaling ( CD4 T cell receptor signaling (JNK cascade) )
Leads to: step 2

(2) Binding
Inputs: calcineurin + calcium:calmodulin
Outputs: calcium:calmodulin:calcineurin
Location: cytosol
Where:
  calcineurin = complex of calcineurin B subunit, calcineurin A subunit
  calcineurin B subunit: any of PPP3R1
  calcineurin A subunit: any of PPP3CA, PPP3CB, PPP3CC
  calcium:calmodulin:calcineurin = complex of calcium:calmodulin, calcineurin
PMID: 9794241

Participating genes (5): IMR_0000457, PPP3CA, PPP3CB, PPP3CC, PPP3R1